Organism: Bacillus subtilis 168
Source: DBTBS 4.1

Genes
Genes Synonyms Direction Genome position Function COG ID
yorB
- 2187819..2188115

 
yorC
- 2187376..2187756

 

Operon evidence: Genome analysis
Reference: Au N, et al. (2005)

Promoters

Binding factor Regulation Location Absolute position Binding seq.(cis-element) Experimental evidence
LexA Negative ND 2188172..2188195 TAACGAGAACACTTGTTCCCTTTA Au N, et al. (2005): GS

Terminator

No Data

Regulated operon: yorBC
